Stargazin-Glu1-mu3 complex
Homo sapiens, CORUM

Functions: regulation of AMPA receptor activity
Purification: coimmunoprecipitation
Reference: PMID 24217640

Subunits (3):
- GRIA1 (glutamate ionotropic receptor AMPA type subunit 1): Glutamate receptor 1
- AP3M2 (adaptor related protein complex 3 subunit mu 2): AP-3 complex subunit mu-2
- CACNG2 (calcium voltage-gated channel auxiliary subunit gamma 2): Voltage-dependent calcium channel gamma-2 subunit
